ACOT8 (Homo sapiens): relations recorded in HumanCyc
Pathway Commons derived these pairs by rule from the database's reactions. Any PMIDs belong to those reactions, and may not test the pair.

ACOT8 catalyses a step that follows the step catalysed by ACAA1 [PMID 1121274, 1679347, 3746130, 6378901, 6766863, 7487879 and 38 more]; ACAA2 [PMID 7567999, 18371312]; HADHB [PMID 7567999, 7639525]; SCP2 [PMID 1121274, 1703300, 3746130, 6378901, 8656081, 9153233 and 14 more].
ACOT8 catalyses a step that precedes the step catalysed by AACS; ABHD14B [PMID 31478652]; ACAA1 [PMID 1121274, 1679347, 3746130, 3821403, 6378901, 6766863 and 48 more]; ACAA2 [PMID 7567999, 18371312]; ACAT1 [PMID 5725512, 17371050]; ACAT2 [PMID 15733928]; ACLY [PMID 22718913]; ACSBG1; ACSBG2; ACSF3 [PMID 21846720]; ACSL1 [PMID 1121274, 3746130, 6378901, 9153233, 9784915, 10092594 and 17 more]; ACSL3 [PMID 1121274, 3746130, 6378901, 9153233, 9784915, 10092594 and 16 more]; ACSL6 [PMID 15655248]; ACSM1 [PMID 10434065, 11470804]; ACSM3; ACSM4; ACSM5; ACSM6; ACSS1; ACSS2 [PMID 10843999]; ACSS3; AKR1C2; ALDH1B1; ALDH3A1; ALDH3B1.
ACOT8 catalyses a step that precedes the step catalysed by ALDH3B2; ALDH6A1 [PMID 1527093, 10947204]; BCKDHA [PMID 2365818, 3718468, 9621512]; BCKDHB [PMID 2365818, 3718468, 9621512]; CPT1A [PMID 9691089]; CPT1B [PMID 9344464]; CPT1C; CPT2 [PMID 1528846]; DBT [PMID 2365818, 3718468, 9621512]; DHRS9; DHTKD1 [PMID 23141293]; DLD [PMID 2365818, 3718468, 9621512]; HADHB [PMID 7567999, 7639525]; SCP2 [PMID 1121274, 1703300, 3746130, 6378901, 8656081, 9153233 and 18 more]; SLC27A2 [PMID 1121274, 3746130, 6378901, 9153233, 9784915, 10092594 and 21 more]; SLC27A4 [PMID 15653672]; SLC27A5; UGT8 [PMID 25519837].
ACOT8 controls consumption of choloyl-CoA(4-) [PMID 10092594, 10817395, 10944470, 11454857, 11673457, 12543708]; palmitoyl-CoA(4-) [PMID 10092594].
ACOT8 controls production of cholate [PMID 10092594, 10817395, 10944470, 11454857, 11673457, 12543708]; hexadecanoate.